Proposed mechanisms responding to USP22‐mediated MDR in HCC
USP22 mediates the multidrug resistance of hepatocellular carcinoma via the SIRT1/AKT/MRP1 signaling pathway. Sunbin Ling, et al. Mol Oncol. 2017 Jun;11(6):682-695. PMC5467492, F9

Proposed mechanisms responding to USP22‐mediated MDR in HCC. USP22 directly interacted with SIRT1 and then upregulated MRP1 through the activation of AKT/GSK‐3β pathway, which promoted the efflux of chemotherapeutic drugs of HCC cells.

Automatic matches of the figure's words to Homo sapiens gene names (unchecked): USP22, AKT1, AKT2, AKT3, SIRT1, CD9, MDM4, ABCC1, MSH3
